Reaction catalysed:
- (2Z,4Z)-2-hydroxyhexa-2,4-dienoate + H2O = 4-hydroxy-2-oxohexanoate
Rhea reactions: (2Z,4Z)-2-hydroxyhexa-2,4-dienoate + H2O = 4-hydroxy-2-oxohexanoate (RHEA:32535)

Swiss-Prot proteins (1 in 1 organisms):
- Comamonas testosteroni (Pseudomonas testosteroni): tesE (Q83VZ5)

This is EC 4.2.1.132, 2-hydroxyhexa-2,4-dienoate hydratase.
Class: Lyases (EC 4.-.-.-) > Carbon-oxygen lyases (EC 4.2.-.-) > Hydro-lyases (EC 4.2.1.-)
Comments:
- This enzyme catalyzes a late step in the bacterial steroid degradation pathway.
- The product, 4-hydroxy-2-oxohexanoate, forms a 2-hydroxy-4-hex-2-enolactone under acidic conditions.
